Published model iMA945: Exchange/demand reaction
Organism: an organism that the file does not name
155 reactions.
The model file names no subsystems; reactions are grouped by the subsystem or pathway that their identifiers have in BiGG, VMH, KEGG or MetaCyc, so a group may be only a fragment of its pathway.

Boundary reactions, cytoplasm, leaves the system: 4hba; 5drib.
Boundary reactions, extracellular, both ways: 15dap; 2ddglcn; 2obut; 4abut; 4hoxpacd; 4hphac; ac; acac; acald; acgal; acgam; acmana; acnam; ade; adn; adocbl; akg; alaala; alltn; amp; arbt; aso3; but; butso3; ca2; cbi; cbl1; cd2; cellb; cgly; chol; cit; cl; cmp; co2; cobalt2; crn; csn; cu2; cynt; cytd; dcyt; ddca; dgsn; din; dms; dmso; dopa; dtmp; duri; etha; ethso3; etoh; fald; fe2; fe3; fecrm; for; fru; fruur; fum; g6p; gal; galt; galur; gam; gbbtn; glcn; glcr; glcur; gly; glyb; glyc; glyc3p; glyclt; gsn; gthox; gthrd; gtp; gua; h; h2; h2o; h2o2; h2s; hdca; hg2; hxan; indole; inost; ins; isetac; k; lcts; malt; malthx; malttr; man; man6p; melib; mg2; mn2; mnl; mobd; mso3; n2o; na1; nac; nh4; ni2; nmn; no; no2; no3; o2; ocdca; ocdcea; orn; orot; peamn; pheme; pi; ppa; ppal; ppi; pppn; ppt; ptrc; pyr; rmn; skm; so3; so4; spmd; succ; sucr; sulfac; taur; thm; thym; thymd; tma; tmao; tre; tsul; ttdca; tym; ura; urea; uri.
Boundary reactions, extracellular, both ways: xan; xtsn; zn2.